MetR regulon
Vibrio splendidus LGP32, RegPrecise 3

Biological process: Methionine biosynthesis
Effector: Homocysteine
Regulator family: LysR
Regulator locus tag: VS_1144
Regulog: MetR - Vibrionales
Regulator type: Transcription factor
Regulation mode: repressor (activator)
Size: 5 genes in 4 operons
Method: comparative genomics reconstruction; positions are relative to the first gene's start codon

Regulated operons:
Operon glyA
  Sites: ATGAAAAAACTGCAT at -156 (score 5.1); ATGATAAAATTGCAA at -143 (score 4.1)
  glyA (VS_2373): Serine hydroxymethyltransferase (EC 2.1.2.1)
Operon metR
  Site: ATTAATAATTTTCAT at -141 (score 4.8)
  metR (VS_1144): Homocysteine-responsive transcriptional regulator of methionine metabolism, LysR family
Operon metE
  Site: ATGAAAATTATTAAT at -155 (score 4.8)
  metE (VS_1145): 5-methyltetrahydropteroyltriglutamate--homocysteine methyltransferase (EC 2.1.1.14)
Operon PF08908-metE2
  Site: ATGAATATTCCTCAT at -193 (score 4.9)
  PF08908 (VS_1283): Protein of unknown function DUF1852
  metE2 (VS_1282): Methionine synthase II, vitamin-B12 independent (EC 2.1.1.14)
